MNXR120277: muramoyltetrapeptide carboxypeptidase

Reaction: D-alanine (MNXM1105731) + a nascent peptidoglycan with (L-alanyl-gamma-D-glutamyl-meso-2,6-diaminopimelate) tripeptide (MNXM147991) = a nascent peptidoglycan with (L-alanyl-gamma-D-glutamyl-meso-2,6-diaminopimeloyl-D-alanine) tetrapeptide (MNXM146520) + H2O (WATER)
Not balanced or not checked.
Compounds:
- D-alanine (MNXM1105731; chebi:57416), C3H7NO2, charge 0, SMILES C[C@@H]([NH3+])C(=O)[O-]
- a nascent peptidoglycan with (L-alanyl-gamma-D-glutamyl-meso-2,6-diaminopimelate) tripeptide (MNXM147991; metacycM:CPD-17968), C89H141N6O26P2*, charge -4, SMILES [*]O[C@H]1[C@H](O)[C@@H](NC(C)=O)[C@H](O[C@H]2[C@H](O[C@H](C)C(=O)N[C@@H](C)C(=O)N[C@H](CCC(=O)N[C@@H](CCC[C@@H]([NH3+])C(=O)[O-])C(=O)[O-])C(=O)[O-])[C@@H](NC(C)=O)[C@@H](OP(=O)([O-])OP(=O)([O-])OC/C=C(/C)CC/C=C(/C)CC/C=C(/C)CC/C=C(/C)CC/C=C(/C)CC/C=C(/C)CC/C=C(/C)CC/C=C(/C)CC/C=C(\C)CC/C=C(\C)CCC=C(C)C)O[C@@H]2CO)O[C@@H]1CO
- a nascent peptidoglycan with (L-alanyl-gamma-D-glutamyl-meso-2,6-diaminopimeloyl-D-alanine) tetrapeptide (MNXM146520; metacycM:CPD-17926), C92H146N7O27P2*, charge -4, SMILES [*]O[C@H]1[C@H](O)[C@@H](NC(C)=O)[C@H](O[C@H]2[C@H](O[C@H](C)C(=O)N[C@@H](C)C(=O)N[C@H](CCC(=O)N[C@@H](CCC[C@@H]([NH3+])C(=O)[O-])C(=O)N[C@H](C)C(=O)[O-])C(=O)[O-])[C@@H](NC(C)=O)[C@@H](OP(=O)([O-])OP(=O)([O-])OC/C=C(/C)CC/C=C(/C)CC/C=C(/C)CC/C=C(/C)CC/C=C(/C)CC/C=C(/C)CC/C=C(/C)CC/C=C(/C)CC/C=C(\C)CC/C=C(\C)CCC=C(C)C)O[C@@H]2CO)O[C@@H]1CO
- H2O (WATER; mnx:WATER), H2O, charge 0, SMILES [H]O[H]
EC numbers: 3.4.17.13 (muramoyltetrapeptide carboxypeptidase)

The same reaction in each source database:
- MetaCyc RXN-16664: a nascent peptidoglycan with (L-alanyl-gamma-D-glutamyl-meso-2,6-diaminopimeloyl-D-alanine) tetrapeptide + H2O => a nascent peptidoglycan with (L-alanyl-gamma-D-glutamyl-meso-2,6-diaminopimelate) tripeptide + D-alanine
